Mitochondrial dynamics in Parkinson's disease
Mitochondrial dynamics in Parkinson's disease. Victor S. Van Laar, et al. Exp Neurol. ;218(2):247-256. PMC2752687, F1

A. Mounting evidence suggests that parkin operates downstream of PINK1 in a common pathway to regulate mitochondrial dynamics. In many cells, it appears to promote fission and/or inhibit fusion, though fission/fusion regulatory effects may differ by cell type or cellular environment. Such regulation may involve parkin-mediated regulation of mitochondrial fission/fusion machinery, either directly or indirectly, as through protein ubiquitination. Regulation may also involve some as yet unidentified parkin-mediated regulatory or protein-interaction pathway. B. How and through what pathway PINK1 and parkin interact is not known. The specific localization of both proteins is subject to controversy. Given current evidence, PINK1 may directly interact with and recruit parkin either, i. at the mitochondrial outer membrane, ii. in the cytosol, following cleavage and/or translocation of PINK1 out of the mitochondria, or iii. within the mitochondria. Alternatively, PINK1 may act through an intermediary (grey circles) to modify and/or recruit parkin to the mitochondria. PINK1 was also shown to directly phosphorylate cytosolic parkin, recruiting it to the mitochondria (blue pathways). However, where and how parkin exerts its effects on the mitochondria, whether inside the mitochondria, at the surface, or by interacting with surface proteins (pink ovoid), is unknown. C. Parkin was recently shown to localize to depolarized mitochondria, targeting them for mitophagy. The signals that target parkin to the damaged mitochondria, however, are not known. Whether this pathway is related to the fission/fusion regulatory functions of the PINK1/parkin pathway is also not known, though mitochondrial fission was previously shown to be an apparent prerequisite for mitophagy. See text for related references. ims = intermembrane space
